An enzyme

Reaction
- UDP-alpha-D-glucose + N-acetyl-D-glucosaminyl-diphospho-ditrans,octacis-undecaprenol = UDP + beta-D-glucosyl-(1->4)-N-acetyl-D-glucosaminyl-diphospho-ditrans,octacis-undecaprenol

Reactions in KEGG
- UDP-D-glucose + N-Acetyl-D-glucosaminyldiphosphoundecaprenol <=> UDP + beta-D-Glucosyl-1,4-N-acetyl-D-glucosaminyldiphosphoundecaprenol (R06062)
- UDP-glucose + N-Acetyl-D-glucosaminyldiphosphoundecaprenol <=> UDP + beta-D-Glucosyl-1,4-N-acetyl-D-glucosaminyldiphosphoundecaprenol (R06047)

Substrates
- UDP-alpha-D-glucose; N-acetyl-D-glucosaminyl-diphospho-ditrans,octacis-undecaprenol

Products
- UDP; beta-D-glucosyl-(1->4)-N-acetyl-D-glucosaminyl-diphospho-ditrans,octacis-undecaprenol

Name of this enzyme: N-acetylglucosaminyldiphosphoundecaprenol glucosyltransferase
EC 2.4.1.188
Class: Transferases > Glycosyltransferases > Hexosyltransferases
Systematic name: UDP-alpha-D-glucose:N-acetyl-D-glucosaminyl-diphospho-ditrans,octacis-undecaprenol 4-beta-D-glucosyltransferase
Also called: UDP-D-glucose:N-acetylglucosaminyl pyrophosphorylundecaprenol glucosyltransferase; uridine diphosphoglucose-acetylglucosaminylpyrophosphorylundecaprenol glucosyltransferase; UDP-glucose:N-acetyl-D-glucosaminyldiphosphoundecaprenol 4-beta-D-glucosyltransferase

History
- EC 2.4.1.188 created 1992

References
- Kumita K et al. Solubilization and properties of UDP-D-glucose:N-acetylglucosaminyl pyrophosphorylundecaprenol glucosyltransferase from Bacillus coagulans AHU 1366 membranes. J Biochem (Tokyo) 104:985-8 (1988) PMID:2977388
